Organism: Homo sapiens

Steps in order:

Step 1: TCF7L1/TCF7L2/LEF1:CTNNB1 bind the MYC gene
Reaction: TCF7L1/TCF7L2/LEF1:CTNNB1 + MYC gene => TCF7L1/TCF7L2/LEF1:CTNNB1:MYC gene
Compartment: nucleoplasm
Negative regulators: RUNX3:TCF4,(LEF1,TCF3) (active unit: RUNX3:CBFB)
TCF7L1 (also known as TCF3), TCF7L3 (also known as LEF1) and TCF7L2 (also known as TCF4) have been demonstrated to bind to the MYC gene in vivo and in vitro and to mediate beta-catenin dependent transcription (Park et al, 2009; He et al, 1998; Sierra et al, 2006). Aberrant beta-catenin dependent activation of the MYC gene contributes to oncogenic signaling and cellular proliferation in colorectal and other cancers (see for instance Sansom et al, 2007; Moumen et al, 2013; reviewed in Wilkins and Sansom, 2008; Cairo et al, 2012).
Binding of RUNX3 to the CTNNB1:TCF7L2 and possibly to the CTNNB1:LEF1 and TCF7L1 complexes, prevents binding of CTNNB1 complexes to the MYC promoter, thus negatively regulating MYC transcription (Ito et al. 2008).
Where:
  TCF7L1/TCF7L2/LEF1:CTNNB1 = complex of TCF7L1/TCF7L2/LEF1, CTNNB1
  TCF7L1/TCF7L2/LEF1 = any of TCF7L1, TCF7L2, LEF1
  TCF7L1/TCF7L2/LEF1:CTNNB1:MYC gene = complex of TCF7L1/TCF7L2/LEF1:CTNNB1, MYC gene
  RUNX3:TCF4,(LEF1,TCF3) = complex of TCF4,(LEF1,TCF3), RUNX3
  TCF4,(LEF1,TCF3) = any of TCF7L2, LEF1, TCF7L1
Evidence (PubMed): 16510874, 9727977, 22201888, 18593890, 17377531, 24171719, 19571879, 18772112
Follows, from another pathway: RUNX3 binds CTNNB1:TCF7L2,(LEF1,TCF7L1,TCF7)
Followed by: step 2

Step 2: TCF7L1/TCF7L2/LEF1:CTNNB1 promote transcription of the MYC gene
Reaction: MYC gene => MYC
Compartment: nucleoplasm
Activated by: TCF7L1/TCF7L2/LEF1:CTNNB1:MYC gene (active unit: TCF7L1/TCF7L2/LEF1:CTNNB1)
TCF7L1 (also known as TCF3), TCF7L3 (also known as LEF1) and TCF7L2 (also known as TCF4) have been demonstrated to bind to the MYC gene in vivo and in vitro and to mediate beta-catenin dependent transcription (Park et al, 2009; He et al, 1998; Sierra et al, 2006). Aberrant beta-catenin dependent activation of the MYC gene contributes to oncogenic signaling and cellular proliferation in colorectal and other cancers (see for instance Sansom et al, 2007; Moumen et al, 2013; reviewed in Wilkins and Sansom, 2008; Cairo et al, 2012).
Binding of RUNX3 to the CTNNB1:TCF7L2 and possibly to the CTNNB1:LEF1 and TCF7L1 complexes, prevents binding of CTNNB1 complexes to the MYC promoter, thus negatively regulating MYC transcription (Ito et al. 2008).
Evidence (PubMed): 16510874, 9727977, 19571879
Leads on, in another pathway, to: MYC:MAX binds the CDC25A gene

Step 3: TCF/LEF:CTNNB1 bind the AXIN2 gene
Reaction: AXIN2 gene + TCF/LEF:CTNNB1 => TCF/LEF:CTNNB1:AXIN2 gene
Compartment: nucleoplasm
All four vertebrate TCF/LEF proteins have been demonstrated to bind to the AXIN2 gene in vivo and to mediate beta-catenin dependent transcription (Leung et al, 2002; Jho et al, 2002; Lustig et al, 2002, Wohrle et al, 2007; Park et al, 2009)
Where:
  TCF/LEF:CTNNB1 = complex of TCF/LEF, CTNNB1
  TCF/LEF = any of TCF7L1, TCF7L2, LEF1, TCF7
  TCF/LEF:CTNNB1:AXIN2 gene = complex of AXIN2 gene, TCF/LEF:CTNNB1
Evidence (PubMed): 11809808, 11940574, 11809809, 19571879, 17923689
Followed by: step 4

Step 4: TCF/LEF:CTNNB1 promote transcription of AXIN2
Reaction: AXIN2 gene [nucleoplasm] => AXIN2 [cytosol]
Activated by: TCF/LEF:CTNNB1:AXIN2 gene [nucleoplasm] (active unit: TCF/LEF:CTNNB1)
Each of the four TCF/LEF transcription factors have been shown to bind to the AXIN2 promoter in conjunction with beta-catenin to activate transcription (Park et al, 2009; Lustig et al, 2002; Jho et al, 2002, Leung et al 2002; Wohrle et al, 2007).
Evidence (PubMed): 11809808, 11940574, 11809809, 19571879, 17923689
Leads on, in another pathway, to: SMURF2 binds AXIN; Tankyrase binds AXIN

Members (8): AXIN2, CTNNB1, LEF1, MYC, RUNX3, TCF7, TCF7L1, TCF7L2

Name of the pathway: Binding of TCF/LEF:CTNNB1 to target gene promoters
Reactome R-HSA-4411364

Parent pathway: Formation of the beta-catenin:TCF transactivating complex

The genes regulated by beta-catenin and TCF/LEF are involved in a diverse range of functions in cellular proliferation, differentiation, embryogenesis and tissue homeostasis, and include transcription factors, cell cycle regulators, growth factors, proteinases and inflammatory cytokines, among others (reviewed in Vlad et al, 2008). A number of WNT signaling components are themselves positively or negatively regulated targets of TCF/LEF-dependent transcription, establishing feedback loops to enhance or restrict signaling (see for instance, Khan et al 2007; Chamorro et al, 2005; Roose et al, 1999; Lustig et al, 2002). Other than a few of these general feedback targets (e.g. Axin2), most target genes are cell- and/or tissue-specific. A list of WNT/beta-catenin-dependent target genes is maintained at http://www.standford.edu/group/nusselab/cgi-bin/wnt/target_genes.
Evidence (PubMed): 18160255, 11809809, 17698587, 15592430, 10489374